clpb (ZFIN:ZDB-GENE-150227-1)
GO-CAM causal activity model. Organism: Danio rerio.

Annotated activities:
- clpb acts causally upstream of or within thigmotaxis [mutant phenotype: PMID 25650066]
- clpb acts causally upstream of or within head development [mutant phenotype: PMID 25650066]
- clpb acts causally upstream of or within cerebellum development [mutant phenotype: PMID 25597510]